Kinetic measurements of one enzymatic reaction (part 1 of 2)
Homo sapiens: prostaglandin-endoperoxide synthase (EC 1.14.99.1).
  - Arachidonate + Reduced acceptor + O2 => H2O + Prostaglandin H2 + Acceptor; rate law Michaelis-Menten; recombinant; pH 8, 37 °C; kcat 39.7 s^-1, Km(Arachidonate) 1.22e-05 ± 4e-07 M, concentration(Arachidonate) 2e-06 to 0.0002 M, kcat/Km(Arachidonate) 3.3e+06 M^-1 s^-1
  - O2 + Reduced acceptor + Arachidonate => Acceptor + H2O + Prostaglandin H2; rate law Michaelis-Menten; recombinant; pH 8, 37 °C; kcat 40.8 s^-1, concentration(Arachidonate) 2e-06 to 0.0002 M, Km(Arachidonate) 1.37e-05 ± 6e-07 M, kcat/Km(Arachidonate) 3e+06 M^-1 s^-1
  - O2 + Arachidonate + Reduced acceptor => H2O + Acceptor + Prostaglandin H2; rate law Michaelis-Menten; recombinant; pH 8, 37 °C; kcat/Km(Arachidonate) 4.7e+06 M^-1 s^-1, Km(Arachidonate) 1.07e-05 ± 5e-07 M, kcat 49.9 s^-1, concentration(Arachidonate) 2e-06 to 0.0002 M
  - O2 + Arachidonate + Reduced acceptor => Prostaglandin H2 + Acceptor + H2O; rate law Michaelis-Menten; recombinant; pH 8, 37 °C; kcat/Km(Arachidonate) 4.9e+06 M^-1 s^-1, concentration(Arachidonate) 2e-06 to 0.0002 M, Km(Arachidonate) 1e-05 ± 5e-07 M, kcat 49.3 s^-1
  - Arachidonate + Reduced acceptor + O2 => Acceptor + H2O + Prostaglandin H2; rate law Michaelis-Menten; recombinant; pH 8, 37 °C; Km(Arachidonate) 1.56e-05 ± 9e-07 M, concentration(Arachidonate) 2e-06 to 0.0002 M, kcat/Km(Arachidonate) 3.1e+06 M^-1 s^-1, kcat 48.5 s^-1
Homo sapiens: prostaglandin-endoperoxide synthase (EC 1.14.99.1), PTGS1 (P23219). Source: Synthesis of some pyrazolyl benzenesulfonamide derivatives as dual anti-inflammatory antimicrobial agents (PMID 18951238).
  - Reduced acceptor + O2 + Arachidonate => Acceptor + Prostaglandin H2 + H2O; tissue platelet; inhibited by Indomethacin
  - O2 + Arachidonate + Reduced acceptor => Acceptor + Prostaglandin H2 + H2O; tissue platelet; inhibited by E-4-(3-Phenyl-4-hydroxyliminomethyl-1H-pyrazol-1-yl)benzenesulfonamide
  - O2 + Arachidonate + Reduced acceptor => H2O + Prostaglandin H2 + Acceptor; tissue platelet; inhibited by E-4-(3-Tolyl-4-hydroxyliminomethyl-1H-pyrazol-1-yl)benzenesulfonamide
  - Arachidonate + O2 + Reduced acceptor => Prostaglandin H2 + Acceptor + H2O; tissue platelet; inhibited by 4-[4-Cyano-3-(4-methylphenyl)pyrazol-1-yl]benzenesulfonamide
Homo sapiens: prostaglandin-endoperoxide synthase (EC 1.14.99.1), PTGS2 (P35354). Source: Prostaglandin H synthase 2 variant (Val511Ala) in African Americans may reduce the risk for colorectal neoplasia (PMID 12433707).
  - Reduced acceptor + Arachidonate + O2 => Prostaglandin H2 + H2O + Acceptor; rate law Michaelis-Menten; recombinant; pH 8, 37 °C; concentration(Arachidonate) 1e-06 to 0.0001 M, Vmax 9.333e-06 ± 1.617e-06 mol s^-1 g^-1, concentration(unknown compound) 5 to 10 mg/ml, Km(Arachidonate) 1.1e-06 M
  - O2 + Reduced acceptor + Arachidonate => H2O + Prostaglandin H2 + Acceptor
Homo sapiens: prostaglandin-endoperoxide synthase (EC 1.14.99.1), PTGS2 (P35354). Source: Role of Tyr348 in Tyr385 radical dynamics and cyclooxygenase inhibitor interactions in prostaglandin H synthase-2 (PMID 16401081).
  - Reduced acceptor + Arachidonate + O2 => Acceptor + H2O + Prostaglandin H2; cofactor Heme
  - O2 + Arachidonate + Reduced acceptor => Prostaglandin H2 + Acceptor + H2O; inhibited by Aspirin; cofactor Heme
  - Reduced acceptor + Arachidonate + O2 => Prostaglandin H2 + Acceptor + H2O; inhibited by Nimesulide; cofactor Heme; rate law Inhibition; recombinant; pH 7.2, 30 °C; concentration(Arachidonate) 0.0001 M, concentration(Heme) 1e-05 M, rate const. 0.03667 ± 0.005 s^-1, Ki(Nimesulide) 1e-06 ± 2e-07 M, IC50(Nimesulide) 6.8e-07 M, rate const. 0.004833 ± 0.0003333 s^-1
  - Arachidonate + O2 + Reduced acceptor => Acceptor + H2O + Prostaglandin H2; inhibited by Nimesulide; cofactor Heme
  - O2 + Arachidonate + Reduced acceptor => Prostaglandin H2 + Acceptor + H2O; inhibited by Nimesulide; cofactor Heme
Homo sapiens: prostaglandin-endoperoxide synthase (EC 1.14.99.1), PTGS2 (P35354). Source: Divergent cyclooxygenase responses to fatty acid structure and peroxide level in fish and mammalian prostaglandin H synthases (PMID 16770009).
  - Reduced acceptor + O2 + Arachidonate => Prostaglandin H2 + H2O + Acceptor; inhibited by Aspirin
  - Reduced acceptor + O2 + Arachidonate => H2O + Prostaglandin H2 + Acceptor; rate law Michaelis-Menten; recombinant; pH 7.2, 25 °C; concentration(Arachidonate) 2e-06 to 0.00015 M, Km(Arachidonate) 1.7e-06 ± 4e-07 M
Homo sapiens: prostaglandin-endoperoxide synthase (EC 1.14.99.1), PTGS2 (P35354). Source: Computer-aided discovery of anti-inflammatory thiazolidinones with dual cyclooxygenase/lipoxygenase inhibition (PMID 18311898).
  - Arachidonate + Reduced acceptor + O2 => H2O + Prostaglandin H2 + Acceptor; inhibited by 2-(Thiazole-2-ylamino)-5-(m-chlorophenylidene)-4-thiazolidinone
Homo sapiens: prostaglandin-endoperoxide synthase (EC 1.14.99.1), PTGS2 (P35354). Source: Synthesis of some pyrazolyl benzenesulfonamide derivatives as dual anti-inflammatory antimicrobial agents (PMID 18951238).
  - O2 + Reduced acceptor + Arachidonate => Prostaglandin H2 + H2O + Acceptor; inhibited by Indomethacin
  - O2 + Reduced acceptor + Arachidonate => Prostaglandin H2 + H2O + Acceptor; inhibited by E-4-(3-Phenyl-4-hydroxyliminomethyl-1H-pyrazol-1-yl)benzenesulfonamide
  - Reduced acceptor + O2 + Arachidonate => Acceptor + Prostaglandin H2 + H2O; inhibited by E-4-(3-Tolyl-4-hydroxyliminomethyl-1H-pyrazol-1-yl)benzenesulfonamide
  - Arachidonate + Reduced acceptor + O2 => Prostaglandin H2 + Acceptor + H2O; inhibited by 4-(4-Cyano-3-phenylpyrazol-1-yl)benzenesulfonamide
  - O2 + Reduced acceptor + Arachidonate => Acceptor + H2O + Prostaglandin H2; inhibited by 4-[4-Cyano-3-(4-methylphenyl)pyrazol-1-yl]benzenesulfonamide
Homo sapiens: prostaglandin-endoperoxide synthase (EC 1.14.99.1), PTGS2 (P35354). Source: Cyclooxygenase Allosterism, Fatty Acid-mediated Cross-talk between Monomers of Cyclooxygenase Homodimers (PMID 19218248).
  - Reduced acceptor + Arachidonate + O2 => Acceptor + H2O + Prostaglandin H2; activated by Gondoic acid; recombinant; pH 8, 37 °C; concentration(Arachidonate) 0 to 0.0001 M, concentration(Gondoic acid) 1e-05 M, Km(Arachidonate) 3.6e-06 M
  - Arachidonate + Reduced acceptor + O2 => Prostaglandin H2 + H2O + Acceptor; recombinant; pH 8, 37 °C; concentration(Arachidonate) 0 to 0.0001 M, Km(Arachidonate) 9.2e-06 M
  - Arachidonate + Reduced acceptor + O2 => H2O + Acceptor + Prostaglandin H2; activated by Gondoic acid
  - O2 + Reduced acceptor + Arachidonate => Acceptor + H2O + Prostaglandin H2
Homo sapiens: prostaglandin-endoperoxide synthase (EC 1.14.99.1), PTGS2 (P35354). Source: Purification and characterization of recombinant human cyclooxygenase-2 (PMID 7979387).
  - O2 + Reduced acceptor + Arachidonate => H2O + Acceptor + Prostaglandin H2; cofactor Hematin; rate law Michaelis-Menten; recombinant; 25 °C; specific enz. activity 0.0007167 mol s^-1 g^-1, concentration(Reduced acceptor) 0.001 M, Km(Arachidonate) 9e-07 ± 1e-07 M, concentration(Hematin) 1e-06 M, concentration(unknown compound) 0.00012 mg/ml, kcat 26 s^-1, concentration(Arachidonate) 1e-06 to 2e-05 M
Homo sapiens: prostaglandin-endoperoxide synthase (EC 1.14.99.1), PTGS2 (P35354). Source: Expression purification and characterization of recombinant human inducible prostaglandin G/H synthase from baculovirus-infected insect cells (PMID 9172778).
  - O2 + Reduced acceptor + Arachidonate => Acceptor + Prostaglandin H2 + H2O; cofactor Heme; rate law Michaelis-Menten; recombinant; pH 6.5, 25 °C; concentration(Arachidonate) 0 to 0.0002 M, Vmax 6.147e-08 katal s^-1, concentration(Reduced acceptor) 0.0001 M, concentration(Heme) 3e-06 M, Km(Arachidonate) 1.47e-05 M
Ovis aries: prostaglandin-endoperoxide synthase (EC 1.14.99.1), PTGS1 (P05979). Source: Sulfonamido, azidosulfonyl and N-acetylsulfonamido analogues of rofecoxib: 4-[4-(N-acetylsulfonamido)phenyl]-3-(4-methanesulfonylphenyl)-2(5H)furanone is a potent and selective cyclooxygenase-2 inhibitor (PMID 15050636).
  - O2 + Arachidonate + Reduced acceptor => H2O + Acceptor + Prostaglandin H2; inhibited by 4-(4-Methanesulfonylphenyl)-3-[4-(N-acetylsulfonamido)phenyl]-2(5H)furanone
  - O2 + Arachidonate + Reduced acceptor => H2O + Acceptor + Prostaglandin H2; inhibited by 4-(4-Methanesulfonylphenyl)-3-[4-(azidosulfonyl)phenyl]-2(5H)furanone
Ovis aries: prostaglandin-endoperoxide synthase (EC 1.14.99.1), PTGS1 (P05979). Source: Design, synthesis, and biological evaluation of 1,3-diarylprop-2-en-1-ones : a novel class of cyclooxygenase-2 inhibitors (PMID 16356730).
  - Arachidonate + Reduced acceptor + O2 => H2O + Acceptor + Prostaglandin H2; inhibited by (E)-3-(4-Methanesulfonylphenyl)-1-phenylprop-2-en-1-one
  - Reduced acceptor + O2 + Arachidonate => H2O + Acceptor + Prostaglandin H2; inhibited by (E)-3-(4-Methanesulfonylphenyl)-1-(4-methylphenyl)prop-2-en-1-one
  - O2 + Arachidonate + Reduced acceptor => Acceptor + H2O + Prostaglandin H2; inhibited by (E)-1-(4-Fluorophenyl)-3-(4-methanesulfonylphenyl)prop-2-en-1-one
  - O2 + Reduced acceptor + Arachidonate => Acceptor + H2O + Prostaglandin H2; inhibited by (E)-3-(4-Methanesulfonylphenyl)-1-(4-methoxyphenyl)prop-2-en-1-one
  - Arachidonate + Reduced acceptor + O2 => H2O + Prostaglandin H2 + Acceptor; inhibited by (E)-1-(4-Methanesulfonylphenyl)-3-phenylprop-2-en-1-one
  - O2 + Reduced acceptor + Arachidonate => Prostaglandin H2 + Acceptor + H2O; inhibited by (E)-1-(4-Methanesulfonylphenyl)-3-(4-methylphenyl)prop-2-en-1-one
  - O2 + Reduced acceptor + Arachidonate => H2O + Acceptor + Prostaglandin H2; inhibited by (E)-3-(4-Fluorophenyl)-1-(4-methanesulfonylphenyl)prop-2-en-1-one
  - Reduced acceptor + Arachidonate + O2 => H2O + Acceptor + Prostaglandin H2; inhibited by (E)-1-(4-Methanesulfonylphenyl)-3-(4-methoxyphenyl)prop-2-en-1-one
Ovis aries: prostaglandin-endoperoxide synthase (EC 1.14.99.1), PTGS1 (P05979). Source: Divergent cyclooxygenase responses to fatty acid structure and peroxide level in fish and mammalian prostaglandin H synthases (PMID 16770009).
  - Reduced acceptor + O2 + Arachidonate => H2O + Acceptor + Prostaglandin H2; tissue seminal vesicle; rate law Michaelis-Menten; pH 7.2, 25 °C; concentration(Arachidonate) 2e-06 to 0.00015 M, Km(Arachidonate) 3e-06 ± 9e-07 M
Ovis aries: prostaglandin-endoperoxide synthase (EC 1.14.99.1), PTGS1 (P05979). Source: Synthesis and biological evaluation of 1,3-diphenylprop-2-en-1-ones possessing a methanesulfonamido or an azido pharmacophore as cyclooxygenase-1/-2 inhibitors (PMID 16798002).
  - Arachidonate + O2 + Reduced acceptor => Acceptor + Prostaglandin H2 + H2O; inhibited by (E)-1-(4-Methanesulfonamidophenyl)-3-phenylprop-2-en-1-one; cofactor Heme
  - Arachidonate + O2 + Reduced acceptor => Prostaglandin H2 + H2O + Acceptor; inhibited by (E)-3-(4-Fluorophenyl)-1-(4-methanesulfonamidophenyl)prop-2-en-1-one; cofactor Heme
  - Arachidonate + O2 + Reduced acceptor => Prostaglandin H2 + H2O + Acceptor; inhibited by (E)-1-(4-Methanesulfonamidophenyl)-3-(4-methoxyphenyl)prop-2-en-1-one; cofactor Heme
  - Arachidonate + O2 + Reduced acceptor => H2O + Prostaglandin H2 + Acceptor; inhibited by (E)-1-(4-Azidophenyl)-3-(4-methylphenyl)prop-2-en-1-one; cofactor Heme
  - Reduced acceptor + O2 + Arachidonate => Prostaglandin H2 + H2O + Acceptor; inhibited by (E)-1-(4-Azidophenyl)-3-(4-fluorophenyl)prop-2-en-1-one; cofactor Heme
  - Arachidonate + Reduced acceptor + O2 => Prostaglandin H2 + Acceptor + H2O; inhibited by (E)-1-(4-Azidophenyl)-3-(4-methoxyphenyl)prop-2-ene-1-one; cofactor Heme
Ovis aries: prostaglandin-endoperoxide synthase (EC 1.14.99.1), PTGS1 (P05979). Source: Structural basis of enantioselective inhibition of cyclooxygenase-1 by S-alpha-substituted indomethacin ethanolamides (PMID 17656360).
  - O2 + Arachidonate + Reduced acceptor => Acceptor + H2O + Prostaglandin H2; tissue seminal vesicle; inhibited by Indomethacin-(R)-alpha-ethyl-ethanolamide; rate law Inhibition; pH 7.4, 37 °C; rate const. 0.4 ± 0.1 s^-1, concentration(Indomethacin-(R)-alpha-ethyl-ethanolamide) 1e-06 to 2.5e-05 M, concentration(unknown compound) 2e-07 M, rate const. 0.92 ± 0.08 s^-1, Ki(Indomethacin-(R)-alpha-ethyl-ethanolamide) 2.3e-06 ± 8e-07 M
  - Reduced acceptor + O2 + Arachidonate => Prostaglandin H2 + H2O + Acceptor; tissue seminal vesicle; inhibited by Indomethacin-(S)-alpha-ethyl-ethanolamide; rate law Inhibition; pH 7.4, 37 °C; concentration(unknown compound) 2e-07 M, rate const. 1.54 ± 0.05 s^-1, Ki(Indomethacin-(S)-alpha-ethyl-ethanolamide) 4e-06 ± 8e-07 M, concentration(Indomethacin-(S)-alpha-ethyl-ethanolamide) 1e-06 to 2.5e-05 M
Ovis aries: prostaglandin-endoperoxide synthase (EC 1.14.99.1), PTGS1 (P05979). Source: Design and synthesis of new rofecoxib analogs as selective cyclooxygenase-2 (COX-2) inhibitors: replacement of the methanesulfonyl pharmacophore by a N-acetylsulfonamido bioisostere (PMID 17706175).
  - Arachidonate + O2 + Reduced acceptor => Acceptor + Prostaglandin H2 + H2O; inhibited by Aspirin
Ovis aries: prostaglandin-endoperoxide synthase (EC 1.14.99.1), PTGS1 (P05979). Source: Synthesis of 2,3-diaryl-1,3-thiazolidine-4-one derivatives as selective cyclooxygenase (COX-2) inhibitors (PMID 17822894).
  - O2 + Reduced acceptor + Arachidonate => H2O + Prostaglandin H2 + Acceptor; inhibited by 2-(4-Methylsulfonylphenyl)-3-phenyl-1,3-thiazolidin-4-one
  - Arachidonate + Reduced acceptor + O2 => Prostaglandin H2 + H2O + Acceptor; inhibited by 3-(4-Methylphenyl)-2-(4-methylsulfonylphenyl)-1,3-thiazolidin-4-one
  - Arachidonate + Reduced acceptor + O2 => Prostaglandin H2 + Acceptor + H2O; inhibited by Celecoxib
Ovis aries: prostaglandin-endoperoxide synthase (EC 1.14.99.1), PTGS1 (P05979). Source: Design and synthesis of 1,3-diarylurea derivatives as selective cyclooxygenase (COX-2) inhibitors (PMID 18226898).
  - O2 + Arachidonate + Reduced acceptor => H2O + Prostaglandin H2 + Acceptor; inhibited by 1-(4-(Methylsulfonyl)phenyl)-3-phenylurea
  - O2 + Reduced acceptor + Arachidonate => H2O + Prostaglandin H2 + Acceptor; inhibited by 1-(4-(Methylsulfonyl)phenyl)-3-(4-fluorophenyl)urea
  - Reduced acceptor + O2 + Arachidonate => Acceptor + Prostaglandin H2 + H2O; inhibited by 1-(4-(Methylsulfonyl)phenyl)-3-(4-chlorophenyl)urea
  - Reduced acceptor + O2 + Arachidonate => Acceptor + H2O + Prostaglandin H2; inhibited by 1-(4-(Methylsulfonyl)phenyl)-3-(4-methylphenyl)urea
  - Arachidonate + O2 + Reduced acceptor => H2O + Prostaglandin H2 + Acceptor; inhibited by 1-(4-(Methylsulfonyl)phenyl)-3-(4-methoxyphenyl)urea
  - Reduced acceptor + Arachidonate + O2 => Prostaglandin H2 + H2O + Acceptor; inhibited by Celecoxib
Ovis aries: prostaglandin-endoperoxide synthase (EC 1.14.99.1), PTGS1 (P05979). Source: Computer-aided discovery of anti-inflammatory thiazolidinones with dual cyclooxygenase/lipoxygenase inhibition (PMID 18311898).
  - O2 + Reduced acceptor + Arachidonate => H2O + Prostaglandin H2 + Acceptor; inhibited by 2-(Thiazole-2-ylamino)-5-(p-nitrophenylidene)-4-thiazolidinone
  - Reduced acceptor + O2 + Arachidonate => H2O + Acceptor + Prostaglandin H2; inhibited by 2-(Thiazole-2-ylamino)-5-(m-chlorophenylidene)-4-thiazolidinone
Ovis aries: prostaglandin-endoperoxide synthase (EC 1.14.99.1), PTGS1 (P05979). Source: Design and synthesis of 3-alkyl-2-aryl-1,3-thiazinan-4-one derivatives as selective cyclooxygenase (COX-2) inhibitors (PMID 19447036).
  - Arachidonate + O2 + Reduced acceptor => Acceptor + H2O + Prostaglandin H2; inhibited by 3-Benzyl-2-(4-(methylsulfonyl)phenyl)-1,3-thiazinan-4-one
  - Reduced acceptor + Arachidonate + O2 => H2O + Prostaglandin H2 + Acceptor; inhibited by 2-(4-(Methylsulfonyl)phenyl)-3-propyl-1,3-thiazinan-4-one
  - O2 + Arachidonate + Reduced acceptor => H2O + Prostaglandin H2 + Acceptor; inhibited by 3-Butyl-2-(4-(methylsulfonyl)phenyl)-1,3-thiazinan-4-one
  - O2 + Reduced acceptor + Arachidonate => Acceptor + H2O + Prostaglandin H2; inhibited by 2-(4-(Methylsulfonyl)phenyl)-3-pentyl-1,3-thiazinan-4-one
  - Arachidonate + Reduced acceptor + O2 => H2O + Prostaglandin H2 + Acceptor; inhibited by Celecoxib
Ovis aries: prostaglandin-endoperoxide synthase (EC 1.14.99.1), PTGS1 (P05979). Source: Synthesis and biological evaluation of new 4-carboxyl quinoline derivatives as cyclooxygenase-2 inhibitors (PMID 19560931).
  - O2 + Reduced acceptor + Arachidonate => Acceptor + H2O + Prostaglandin H2; inhibited by 2-(4-(Methylsulfonyl)phenyl)quinoline-4-carboxylic acid
  - O2 + Reduced acceptor + Arachidonate => Prostaglandin H2 + Acceptor + H2O; inhibited by 8-Methyl-2-(4-(methylsulfonyl)phenyl)quinoline-4-carboxylic acid
  - Reduced acceptor + Arachidonate + O2 => H2O + Acceptor + Prostaglandin H2; inhibited by 7,8-Dimethyl-2-(4-(methylsulfonyl)phenyl)quinoline-4-carboxylic acid
  - Reduced acceptor + O2 + Arachidonate => H2O + Prostaglandin H2 + Acceptor; inhibited by 2-(4-(Methylsulfonyl)phenyl)-8-phenyl-quinoline-4-carboxylic acid
  - Reduced acceptor + O2 + Arachidonate => Acceptor + H2O + Prostaglandin H2; inhibited by 2-(4-(Methylsulfonyl)phenyl)benzo[h]quinoline-4-carboxylic acid
  - Reduced acceptor + Arachidonate + O2 => H2O + Acceptor + Prostaglandin H2; inhibited by 7,8,9,10-Tetrahydro-2-(4-(methylsulfonyl)phenyl)benzo[h]quinoline-4-carboxylic acid
  - O2 + Arachidonate + Reduced acceptor => Acceptor + H2O + Prostaglandin H2; inhibited by Celecoxib
Ovis aries: prostaglandin-endoperoxide synthase (EC 1.14.99.1), PTGS1 (P05979). Source: Design and synthesis of new 1,3-benzthiazinan-4-one derivatives as selective cyclooxygenase (COX-2) inhibitors (PMID 19596198).
  - O2 + Reduced acceptor + Arachidonate => Prostaglandin H2 + Acceptor + H2O; inhibited by 2-(4-Methylsulfonylphenyl)-3-phenyl-1,3-benzthiazinan-4-one
  - O2 + Reduced acceptor + Arachidonate => Acceptor + H2O + Prostaglandin H2; inhibited by 3-(4-Fluorophenyl)-2-(4-methylsulfonylphenyl)-1,3-benzthiazinan-4-one
  - Arachidonate + Reduced acceptor + O2 => Acceptor + Prostaglandin H2 + H2O; inhibited by 3-(4-Methylphenyl)-2-(4-methylsulfonylphenyl)-1,3-benzthiazinan-4-one
  - Arachidonate + Reduced acceptor + O2 => Prostaglandin H2 + H2O + Acceptor; inhibited by 3-(4-Methoxyphenyl)-2-(4-methylsulfonylphenyl)-1,3-benzthiazinan-4-one
  - Arachidonate + Reduced acceptor + O2 => Prostaglandin H2 + Acceptor + H2O; inhibited by 3-Benzyl-2-(4-methylsulfonylphenyl)-1,3-benzthiazinan-4-one
  - Reduced acceptor + Arachidonate + O2 => Acceptor + H2O + Prostaglandin H2; inhibited by 2-(4-Methylsulfonylphenyl)-3-phenethyl-1,3-benzthiazinan-4-one
  - O2 + Reduced acceptor + Arachidonate => H2O + Prostaglandin H2 + Acceptor; inhibited by Celecoxib
Ovis aries: prostaglandin-endoperoxide synthase (EC 1.14.99.1), PTGS1 (P05979). Source: Design, synthesis and biological evaluation of new 2,3-diarylquinoline derivatives as selective cyclooxygenase-2 inhibitors (PMID 20061161).
  - Arachidonate + O2 + Reduced acceptor => Prostaglandin H2 + Acceptor + H2O; inhibited by Celecoxib
  - Arachidonate + Reduced acceptor + O2 => H2O + Acceptor + Prostaglandin H2; inhibited by 2-(4-(Methylsulfonyl)phenyl)-3-phenylquinoline
  - Reduced acceptor + Arachidonate + O2 => Acceptor + H2O + Prostaglandin H2; inhibited by 4-Methyl-2-(4-(methylsulfonyl)phenyl)-3-phenylquinoline
  - Arachidonate + Reduced acceptor + O2 => H2O + Acceptor + Prostaglandin H2; inhibited by 3,4-Diphenyl-2-(4-(methylsulfonyl)phenyl)-quinoline
  - O2 + Arachidonate + Reduced acceptor => Prostaglandin H2 + H2O + Acceptor; inhibited by 4-Amino-2-(4-(methylsulfonyl)phenyl)-3-phenylquinoline
  - Reduced acceptor + O2 + Arachidonate => Prostaglandin H2 + Acceptor + H2O; inhibited by 2-(4-(Methylsulfonyl)phenyl)-3-phenylquinoline-4-carboxylic acid
Ovis aries: prostaglandin-endoperoxide synthase (EC 1.14.99.1), PTGS1 (P05979). Source: Design, synthesis, and biological evaluation of ketoprofen analogs as potent cyclooxygenase-2 inhibitors (PMID 20650641).
  - Arachidonate + O2 + Reduced acceptor => Prostaglandin H2 + Acceptor + H2O; inhibited by 2-(4-(Acetamido)phenyl)-8-benzoyl-quinoline-4-carboxylic acid
  - O2 + Arachidonate + Reduced acceptor => H2O + Acceptor + Prostaglandin H2; inhibited by 2-(4-(Acetamido)phenyl)-6-benzoyl-quinoline-4-carboxylic acid
  - O2 + Reduced acceptor + Arachidonate => Acceptor + Prostaglandin H2 + H2O; inhibited by 8-Benzoyl-2-(4-(methylsulfonyl)phenyl)quinoline-4-carboxylic acid
  - Reduced acceptor + O2 + Arachidonate => H2O + Acceptor + Prostaglandin H2; inhibited by 6-Benzoyl-2-(4-(methylsulfonyl)phenyl)quinoline-4-carboxylic acid
  - Reduced acceptor + Arachidonate + O2 => Prostaglandin H2 + H2O + Acceptor; inhibited by 2-(4-(Azido)phenyl)-8-benzoyl-quinoline-4-carboxylic acid
  - O2 + Arachidonate + Reduced acceptor => Acceptor + H2O + Prostaglandin H2; inhibited by 2-(4-(Methylsulfonyl)phenyl)quinoline-4-carboxylic acid
  - Arachidonate + Reduced acceptor + O2 => Acceptor + H2O + Prostaglandin H2; inhibited by Celecoxib
Ovis aries: prostaglandin-endoperoxide synthase (EC 1.14.99.1), PTGS1 (P05979). Source: Design, synthesis and biological evaluation of new (E)- and (Z)-1,2,3-triaryl-2-propen-1-ones as selective COX-2 inhibitors (PMID 20691338).
  - O2 + Arachidonate + Reduced acceptor => H2O + Acceptor + Prostaglandin H2; inhibited by (E)-1-(4-(Methylsulfonyl)phenyl)-2,3-diphenylprop-2-en-1-one
  - Arachidonate + O2 + Reduced acceptor => Prostaglandin H2 + H2O + Acceptor; inhibited by (Z)-1-(4-(Methylsulfonyl)phenyl)-2,3-diphenylprop-2-en-1-one
  - Arachidonate + O2 + Reduced acceptor => Acceptor + Prostaglandin H2 + H2O; inhibited by (E)-3-(4-Fluorophenyl)-1-(4-(methylsulfonyl)phenyl)-2-phenylprop-2-en-1-one
  - Arachidonate + Reduced acceptor + O2 => Prostaglandin H2 + Acceptor + H2O; inhibited by (Z)-3-(4-Fluorophenyl)-1-(4-(methylsulfonyl)phenyl)-2-phenylprop-2-en-1-one
  - O2 + Reduced acceptor + Arachidonate => H2O + Prostaglandin H2 + Acceptor; inhibited by (E)-1-(4-(Methylsulfonyl)phenyl)-2-phenyl-3-p-tolylprop-2-en-1-one
  - Arachidonate + Reduced acceptor + O2 => H2O + Prostaglandin H2 + Acceptor; inhibited by (Z)-1-(4-(Methylsulfonyl)phenyl)-2-phenyl-3-p-tolylprop-2-en-1-one
  - O2 + Arachidonate + Reduced acceptor => Prostaglandin H2 + H2O + Acceptor; inhibited by (E)-3-(4-Methoxyphenyl)-1-(4-(methylsulfonyl)phenyl)-2-phenylprop-2-en-1-one
  - Reduced acceptor + Arachidonate + O2 => Acceptor + H2O + Prostaglandin H2; inhibited by (Z)-3-(4-Methoxyphenyl)-1-(4-(methylsulfonyl)phenyl)-2-phenylprop-2-en-1-one
  - O2 + Reduced acceptor + Arachidonate => Acceptor + H2O + Prostaglandin H2; inhibited by (E)-3-(4-Hydroxyphenyl)-1-(4-(methylsulfonyl)phenyl)-2-phenylprop-2-en-1-one
  - Reduced acceptor + O2 + Arachidonate => Prostaglandin H2 + Acceptor + H2O; inhibited by (E)-1-(4-(Methylsulfonyl)phenyl)-2-phenyl-3-(thiophen-2-yl)prop-2-en-1-one
  - O2 + Arachidonate + Reduced acceptor => Prostaglandin H2 + Acceptor + H2O; inhibited by 1-(4-(Methylsulfonyl)phenyl)-2-phenyl-3-(pyridin-4-yl)prop-2-en-1-one
  - Reduced acceptor + Arachidonate + O2 => Acceptor + H2O + Prostaglandin H2; inhibited by Celecoxib
Ovis aries: prostaglandin-endoperoxide synthase (EC 1.14.99.1), PTGS1 (P05979). Source: Design, synthesis and biological evaluation of new 5,5-diarylhydantoin derivatives as selective cyclooxygenase-2 inhibitors (PMID 21886896).
  - Arachidonate + Reduced acceptor + O2 => Prostaglandin H2 + Acceptor + H2O; inhibited by N-3-Methyl-5-(4-(methylsulfonyl)phenyl)-5-phenylhydantoin
  - O2 + Reduced acceptor + Arachidonate => Prostaglandin H2 + Acceptor + H2O; inhibited by N-3-Ethyl-5-(4-(methylsulfonyl)phenyl)-5-phenylhydantoin
  - Reduced acceptor + O2 + Arachidonate => Acceptor + H2O + Prostaglandin H2; inhibited by 5-(4-(Methylsulfonyl)phenyl)-5-phenyl-N-3-propyl-hydantoin
  - Reduced acceptor + O2 + Arachidonate => Prostaglandin H2 + Acceptor + H2O; inhibited by N-3-Allyl-5-(4-(methylsulfonyl)phenyl)-5-phenylhydantoin
  - O2 + Reduced acceptor + Arachidonate => Acceptor + Prostaglandin H2 + H2O; inhibited by Celecoxib
Ovis aries: prostaglandin-endoperoxide synthase (EC 1.14.99.1), PTGS1 (P05979). Source: Design and synthesis of new 1,3-benzdiazinan-4-one derivatives as selective cyclooxygenase (COX-2) inhibitors (PMID 22076641).
  - O2 + Reduced acceptor + Arachidonate => Acceptor + H2O + Prostaglandin H2; inhibited by 2-(4-Methylsulfonylphenyl)-3-phenyl-1,3-benzdiazinan-4-one; cofactor Heme
  - O2 + Reduced acceptor + Arachidonate => H2O + Acceptor + Prostaglandin H2; inhibited by 3-(4-Chlorophenyl)-2-(4-methylsulfonylphenyl)-1,3-benzdiazinan-4-one; cofactor Heme
  - O2 + Reduced acceptor + Arachidonate => H2O + Prostaglandin H2 + Acceptor; inhibited by 3-(4-Methylphenyl)-2-(4-methylsulfonylphenyl)-1,3-benzdiazinan-4-one, Heme
  - Reduced acceptor + Arachidonate + O2 => Prostaglandin H2 + Acceptor + H2O; inhibited by 3-(4-Methylsulfonylphenyl)-2-phenyl-1,3-benzdiazinan-4-one; cofactor Heme
  - Arachidonate + O2 + Reduced acceptor => H2O + Acceptor + Prostaglandin H2; inhibited by 2-(4-Fluorophenyl)-3-(4-methylsulfonylphenyl)-1,3-benzdiazinan-(4-onesulfonylphenyl)-1,3-benzdiazinan-4-one; cofactor Heme
  - Arachidonate + Reduced acceptor + O2 => Acceptor + Prostaglandin H2 + H2O; inhibited by 2-(4-Chlorophenyl)-3-(4-methylsulfonylphenyl)-1,3-benzdiazinan-4-one; cofactor Heme
  - O2 + Reduced acceptor + Arachidonate => Acceptor + H2O + Prostaglandin H2; inhibited by 2-(4-Methylphenyl)-3-(4-methylsulfonylphenyl)-1,3-benzdiazinan-4-one; cofactor Heme
  - Reduced acceptor + O2 + Arachidonate => H2O + Prostaglandin H2 + Acceptor; inhibited by 2-(4-Methoxyphenyl)-3-(4-methylsulfonylphenyl)-1,3-benzdiazinan-4-one; cofactor Heme
  - Reduced acceptor + O2 + Arachidonate => Prostaglandin H2 + Acceptor + H2O; inhibited by Celecoxib; cofactor Heme

Reaction: 2 O2 + Arachidonate + Reduced acceptor <-> H2O + Acceptor + Prostaglandin H2 (SABIO-RK)